Pathway figure: ITIM-mediated signaling function of IDO
Paper: Different Partners, Opposite Outcomes: A New Perspective of the Immunobiology of Indoleamine 2,3-Dioxygenase. Ciriana Orabona, et al. Mol Med. 2012;18(1):834-842. PMC3409287, F3
Text mining of the figure suggests these Homo sapiens genes: IDO1, FYN, SOCS3, IRAK1, RELB

Caption: Schematic representation of ITIM-mediated signaling function of IDO. Tyrosine-phosphorylated IDO ITIMs (P) act as docking sites for tyrosine phosphatases (SHPs) and SOCS3. Association of IL-6–induced SOCS3 promotes IDO proteasomal degradation. TGF-β, by inducing SHPs and activating the tyrosine kinase Fyn that phosphorylates IDO ITIM domains, promotes the association of IDO with SHPs. IDO/SHPs complexes, via inhibition of IRAK1, activate the noncanonical NF-κB pathway (p52/RelB), which in turn induces the production of type I IFNs (IFNα/β) and TGF-β, which synergize with noncanonical NF-κB in upregulating Ido1 expression.
